9-ethyl-6,6-dimethyl-8-(4-oxetan-3-ylpiperazin-1-yl)-11-oxo-6,11-dihydro-5H-benzo(b)carbazole-3-carbonitrile
Homo sapiens, Comparative Toxicogenomics Database, MeSH C562235

Effects on cell and tissue processes:
- 9-ethyl-6,6-dimethyl-8-(4-oxetan-3-ylpiperazin-1-yl)-11-oxo-6,11-dihydro-5H-benzo(b)carbazole-3-carbonitrile results in decreased cell population proliferation, in T-Lymphocytes, Cell Line, Tumor (PMID 21823617)
